Curated chemical-gene interactions, Comparative Toxicogenomics Database
Organism: Mus musculus

The compound results in increased phosphorylation of protein:
- Akt1, Mtor (PMID 21349818)

Interactions in context:
- the compound inhibits the reaction [Ozone results in increased expression of CXCL1 mRNA] (PMID 35928613)
- the compound inhibits the reaction [Ozone results in increased expression of DNM1L protein] (PMID 35928613)
- the compound results in increased expression of and results in increased phosphorylation of EGFR protein (PMID 21349818)
- the compound inhibits the reaction [Ozone results in increased expression of IL18 mRNA] (PMID 35928613)
- the compound inhibits the reaction [Ozone results in increased expression of MFF protein] (PMID 35928613)
- the compound inhibits the reaction [Ozone results in decreased expression of PINK1 protein] (PMID 35928613)
- the compound inhibits the reaction [Ozone results in increased expression of PRKN protein] (PMID 35928613)
- the compound inhibits the reaction [Ozone results in increased expression of SPP1 mRNA] (PMID 35928613)
- the compound inhibits the reaction [Ozone results in increased expression of SQSTM1 protein] (PMID 35928613)
- the compound inhibits the reaction [Ozone results in increased expression of TRPA1 protein] (PMID 35928613)
- the compound inhibits the reaction [Ozone results in increased expression of TRPV1 protein] (PMID 35928613)

Effects on cell and tissue processes:
- the compound inhibits the reaction [anandamide affects cellular calcium ion homeostasis], in Keratinocytes, Cell Line, Tumor, Intracellular Space (PMID 26513129)
- the compound inhibits the reaction [Ozone results in increased positive regulation of response to oxidative stress], in Lung (PMID 35928613)
- the compound inhibits the reaction [[evodiamine affects urate metabolic process] which results in increased abundance of Uric Acid], in Serum (PMID 38878560)

Compound: 3-(4-t-butylphenyl)-N-(2,3-dihydrobenzo(b)(1,4)dioxin-6-yl)acrylamide (MeSH C500530)
